MNXR206752: reaction in the MetaNetX namespace

Reaction: NADH (MNXM10) + 6 H(+) (MNXM1) + CoA-20-COOH-18-oxo-LTE4 (MNXM736782) = 18(R)-Hydroxy-20-oxo-20-CoA-LTE4 (MNXM734409) + NAD(+) (MNXM8)
Mass and charge balanced.

The same reaction in each source database:
- VMH RE3572X: h + Nicotinamide adenine dinucleotide - reduced + CoA-20-COOH-18-oxo-LTE4 => Nicotinamide adenine dinucleotide + 18(R)-hydroxy-20-oxo-20-CoA-LTE4
